Organism: African swine fever virus (isolate Tick/South Africa/Pretoriuskop Pr4/1996) (ASFV)

Member: mRNA-capping enzyme, gene Pret-113, UniProt P0C993, EC 3.6.1.74, 2.7.7.50, 2.1.1.56
  a 5'-end triphospho-ribonucleoside in mRNA + H2O => a 5'-end diphospho-ribonucleoside in mRNA + phosphate + H(+) [RHEA:67004]
  a 5'-end diphospho-ribonucleoside in mRNA + GTP + H(+) = a 5'-end (5'-triphosphoguanosine)-ribonucleoside in mRNA + diphosphate [RHEA:67012]
  a 5'-end (5'-triphosphoguanosine)-ribonucleoside in mRNA + S-adenosyl-L-methionine = a 5'-end (N(7)-methyl 5'-triphosphoguanosine)-ribonucleoside in mRNA + S-adenosyl-L-homocysteine [RHEA:67008]
  Location: Virion
  Function: Probably catalyzes the second reaction in the mRNA cap formation pathway (By similarity). Forms a covalent complex with GTP (By similarity).

Pathway: mRNA capping (mrna processing) in African swine fever virus (isolate Tick/South Africa/Pretoriuskop Pr4/1996) (ASFV).
